Pathway figure: MicroRNA-based targeting of the Rho/ROCK pathway in therapeutic strategies after spinal cord injury
Paper: MicroRNA-based targeting of the Rho/ROCK pathway in therapeutic strategies after spinal cord injury. Tetsu Kimura, et al. Neural Regen Res. 2023 Feb;18(2):311-312. PMC9396497, F1
Candidate Homo sapiens genes, from OCR of the figure and alias matching: MAG, SEMA3A, LINGO1, RHOA, NRP1, WNT5A, BRD4

Caption: Schematic representation of the interaction between the Rho/ROCK pathway and microRNAs in axon growth and apoptosis after spinal cord injury.Spinal cord injury triggers multiple signaling pathways that upregulate Rho/ROCK pathways in neurons, resulting in axon growth inhibition and neuronal apoptosis. By inhibiting certain parts of these signaling pathways, miR-135a-5p and miR-30b promote axonal regeneration. Wnt5a promotes neural differentiation of neural stem cells by inhibiting the Rho/ROCK pathway via miR-200b-3p. MiR-381 delivered by EV suppresses BRD4/Wnt5a axis and leads to inhibition of apoptosis through the inactivation of the Rho/ROCK pathway. BRD4: Bromodomain-containing protein 4; CSPG: chondroitin sulfate proteoglycans; EV: extracellular vesicle; LAR: leukocyte common antigen-related phosphatase; MAG: myelin-associated glycoprotein; MAI: myelin-associated inhibitor; NgR: Nogo receptor; NRP-1: neuropilin-1; OMgp: oligodendrocyte-myelin glycoprotein; p75NTR: p75 neurotrophin receptor; PTPσ: protein tyrosine phosphatase; RGM: repulsive guidance molecule; ROCK: Rho-kinase; Sema3A: semaphorin-3A; Wnt5a: Wnt family member 5a.
